A biosynthetic gene cluster
Organism: Streptomyces leeuwenhoekii (NCBI taxon 1437453)
Biosynthetic class: ribosomal, RiPP (RiPP type Lasso peptide; peptidases sle_05791__ls2D; precursor peptide sle_05790__ls2A, core LYGVRNDEEINWHFDYWT; other crosslink between residues 1 and 8 (isopeptide bond with threaded tail))
Locus: LN831790.1, positions 648370-654833. Evidence linking the locus to the compound: Heterologous expression
Annotation: completeness unknown, quality questionable.

Genes, in cluster order
- sle_05770__ls2E (CQR60039.1; 593 aa, - strand): Lactococcin transport/processing ATP-binding protein LcnC-like. predicted role: transport
- sle_05780__ls2E (CQR60040.1; 586 aa, - strand): Uncharacterized ABC transporter ATP-binding protein YfiC. predicted role: transport
- sle_05790__ls2A (CQR60041.1; 43 aa, - strand): precursor
- sle_05791__ls2D (CQR60042.1; 151 aa, - strand): protease. predicted role: biosynthetic; domains PF13471
- sle_05800__ls2C (CQR60043.1; 85 aa, - strand): Conserved Hypothetical Protein. predicted role: biosynthetic, additional; domains Stand_Alone_Lasso_RRE, PF05402
- sle_05810__ls2B (CQR60044.1; 625 aa, - strand): Asparagine Synthase. predicted role: biosynthetic; domains Asn_synthase

References: PMID 31562169, doi:10.1128/AEM.01752-19, doi:10.1128/aem.01752-19

This cluster makes Leepeptin (MIBiG BGC0002289).

Compounds
- Leepeptin: also called leepeptin, LP2; C110H143N27O31, 2338.0443 Da; class Macrocyclic; SMILES CC[C@H](C)C(NC(=O)[C@H](CCC(=O)O)NC(=O)[C@@H]1CCC(=O)N[C@@H](CC(C)C)C(=O)N[C@@H](CC2=CC=C(O)C=C2)C(=O)NCC(=O)N[C@@H](C(C)C)C(=O)N[C@@H](CCCNC(=N)N)C(=O)N[C@@H](CC(N)=O)C(=O)N[C@@H](CC(=O)O)C(=O)N1)C(=O)N[C@@H](CC(N)=O)C(=O)N[C@@H](CC1=C[NH]C2=CC=CC=C12)C(=O)N[C@@H](CC1=CN=C[NH]1)C(=O)N[C@@H](CC1=CC=CC=C1)C(=O)N[C@@H](CC(=O)O)C(=O)N[C@@H](CC1=CC=C(O)C=C1)C(=O)N[C@@H](CC1=C[NH]C2=CC=CC=C12)C(=O)NC(C(=O)O)[C@@H](C)O; structure evidence: NMR [doi:10.1128/aem.01752-19]; Mass spectrometry [doi:10.1128/aem.01752-19]; MS/MS [doi:10.1128/aem.01752-19]; database ids npatlas:NPA027201